CCDC194 (Homo sapiens): relations recorded in Comparative Toxicogenomics Database

CCDC194 is affected by Licochalcone B [PMID 33647349]; S-(1,2-dichlorovinyl)-L-cysteine [PMID 35811015]; aristolochic acid A [PMID 33212167]; ethylparaben [PMID 37690743]; lipopolysaccharide [PMID 35811015].